Relations of Homo sapiens SUCLG1 in Comparative Toxicogenomics Database, through Pathway Commons
Gene-to-gene relations here were derived automatically, often by joining two papers through a shared chemical. They need not mean that one gene acts on the other.

SUCLG1 has its expression controlled by FGF2 [PMID 37664457]; NOG [PMID 27188386]; PON1 [PMID 21673326].
SUCLG1 has its state changed by AQP7 [PMID 11972053, 32406909]; AQP9 [PMID 11972053, 19341753, 32406909]; AS3MT [PMID 28537708, 32406909]; CTSL [PMID 23968587, 32406909]; GSTO1 [PMID 16930657, 32406909]; PNP [PMID 12928150, 19248796, 32406909]; SLCO1B1 [PMID 16479312, 32406909].
SUCLG1 is affected by Arsenic [PMID 25304211]; Bisphenol B [PMID 34186270]; Lactic Acid [PMID 30851411]; aflatoxin B1 [PMID 27153756]; arsenite(3-) [PMID 32406909]; benzatropine [PMID 34122009]; bisphenol A [PMID 25181051, 33670352, 37567409]; cadmium dichloride [PMID 24527689]; clozapine [PMID 34122009]; copper(II) sulfate [PMID 19549813]; dicrotophos [PMID 28302478]; disodium selenite [PMID 18175754]; dorsomorphin [PMID 27188386]; fenbendazole [PMID 35569513]; fenofibrate [PMID 24752549]; isotretinoin [PMID 20436886]; ivermectin [PMID 32959892]; paracetamol [PMID 29067470]; perfluorooctanoic acid [PMID 26879310]; sunitinib [PMID 31533062]; valproic acid [PMID 23179753, 24383497, 24935251, 25979313, 26272509, 27188386 and 2 more].
SUCLG1 is in a complex with G3BP1.